Structure–activity relationship of memapsin 2: implications on physiological functions and Alzheimer's disease
Structure–activity relationship of memapsin 2: implications on physiological functions and Alzheimer's disease. Xiaoman Li, et al. Acta Biochim Biophys Sin (Shanghai). 2013 Aug;45(8):613-621. PMC3717758, Figure 3

Cellular transport of memapsin 2Memapsin 2 is a type I transmembrane protein that is synthesized in the ER, post-translationally modified in the Golgi and secreted to the cell surface where it undergoes coupled endocytosis with APP, thereby resulting in the presence of both proteins in the endosomal compartment ApoE-containing lipoprotein particles can trigger the endocytosis of complexes formed by ApoER2, APP, and memapsin 2. This event is mediated by adaptor protein X11. Memapsin 2 cleaves APP in the acidic endosomal environment that constitutes the first cleavage event in the amyloidogenic pathway leading to Aβ production. From the endosomes, memapsin 2 is recycled back to the cell surface through the secretory pathway. Phosphorylation of the dileucine motif on memapsin 2 results in an interaction with GGA or the retromer complex, which allows for the transport of memapsin 2 from the endosomal system to the Golgi. Once in the Golgi, memapsin 2 is transported back to the cell surface and remains unphosphorylated.

Automatic matches of the figure's words to Homo sapiens gene names (unchecked): APP, APOE, GGA3, GGA1
